Data on one enzyme class from the literature (BRENDA) (part 1 of 10)

Enzyme: EC 2.7.12.2: mitogen-activated protein kinase kinase.
Protein:
- eukaryota, Saccharomyces cerevisiae, Homo sapiens, Rattus norvegicus, Mus musculus, Mesocricetus auratus, Drosophila melanogaster, Xenopus laevis, Plasmodium falciparum, Arabidopsis thaliana, Dunaliella salina, Populus trichocarpa [Hunter 1995, Adams 2001, Zhu 2000, Jia 2005, Gil 2003, Calipel 2003, Wallace 2006, Atwal 2003, Karim 2006, Tan 2004, Cunningham 2006, Kojima 2007, Ross 2007, Lee 2006, Xia 2007, Feinstein 2007, Whitmarsh 2007, Mokhtari 2008, Ding 2008, Grund 2008, Wang 2010, Maharjan 2010, Cully 2010, Low 2012, Yari 2015]
- further papers [Chapman 2011, Lampard 2014, Tang 2020, Yang 2017]
- C57B/Ka-Thy1.1 mice at 6-10 weeks of age; Mus musculus [Hsu 2007]
- Col-0; Arabidopsis thaliana Col-0 [Doczi 2007]
- Col-0; the genome contains genes encoding 10 MAPK kinases; Arabidopsis thaliana [Doczi 2007]
- Sprague-Dawley rats; Rattus norvegicus [Liang 2006, Xia 2008]
- adult F1 mice and postnatal day-14, -22, -30, and -60 mice; Mus musculus [Gibbs 2007]
- adult female Wistar rats; Rattus norvegicus [Chen 2008]
- cv. Tainung 57; Ipomoea batatas [Chen 2007]
- isolated from a smoke tree, Cotinuscoggygria in Fragrant Hills Park,Beijing; Verticillium dahliae, Verticillium dahliae XS11 [Tian 2016]
- A0A0X9RLL5; Colletotrichum gloeosporioides [Lin 2018]
- A0A140JZ28; Hordeum vulgare [Nakamura 2016]
- A0A5H2QD04; Pyrenophora graminea [Liang 2019]
- B2ZAW3, cpkk-1 (O93876) (B2ZAW3: gene cpkk2; B2ZAW3: gene cpkk3; cpkk-1 (O93876): gene cpkk1); Cryphonectria parasitica [Moretti 2014]
- byr1 (P10506); Schizosaccharomyces pombe [Nadin-Davis 1988]
- byr1 (P10506), wis1 (P33886), skh1 (Q9Y884); Schizosaccharomyces pombe [Wood 2002]
- cdc7 (P41892); Schizosaccharomyces pombe [Fankhauser 1994, Schmidt 1997]
- Dsor1 (Q24324); Drosophila melanogaster [Tsuda 1993]
- FUZ7 (Q99078); Ustilago maydis [Banuett 1994]
- hep (Q23977); Drosophila melanogaster [Glise 1995]
- I7FWY1 (i.e. Botryotinia fuckeliana); Botrytis cinerea, Botrytis cinerea 38B1 [Yan 2010]
- LOC103628000 (A0A1D6GJ58); Zea mays [Chang 2017]
- MAP2K1 (P29678); Oryctolagus cuniculus [Alessi 1994, Ashworth 1992, Nakielny 1992, Wu 1992]
- Map2k1 (P31938); Mus musculus [Crews 1992a, Duesbery 1998, Kang 2008]
- Map2k1 (P31938), Map2k2 (Q63932); Mus musculus [Crews 1992b]
- Map2k1 (P31938), Map2k2 (Q63932) (Map2k1 (P31938): MEK1; Map2k2 (Q63932): MEK2); Mus musculus [Spicer 2007]
- Map2k1 (Q01986); Rattus norvegicus [Doring 1993, Wu 1993b]
- MAP2K1 (Q02750); Homo sapiens [Zheng 1994, Seger 1992, Jo 2011]
- map2k1 (Q05116); Xenopus laevis [Kosako 1993]
- MAP2K1 (Q63980); Cricetulus griseus [Pages 1994]
- MAP2K2 (I3L5D4); Sus scrofa [Wang 2016a]
- Map2k2 (P36506); Rattus norvegicus [Wu 1993a]
- Map2k2 (P36506), Map2k1 (Q01986); Rattus norvegicus [Otsu 1993]
- MAP2K2 (P36507), MAP2K1 (Q02750); Homo sapiens [Duesbery 1998, Zheng 1993, Ripple 2013]
- MAP2K2 (P36507), MAP2K1 (Q02750) (MAP2K2 (P36507): MEK2; MAP2K1 (Q02750): MEK1); Homo sapiens [Borthakur 2016]
- Map2k2 (Q63932); Mus musculus [Brott 1993]
- map2k2 (Q90321); Cyprinus carpio [Huang 1994]
- MAP2K2 (Q90891); Gallus gallus [Wang 1997]
- Map2k3 (B1H230); Rattus norvegicus [BRENDA reference 761466]
- Map2k3 (O09110); Mus musculus [Kawai 2001, Moriguchi 1996a]
- MAP2K3 (P46734); Homo sapiens [Moriguchi 1996a, Teng 2001, Demuth 2007, Wang 2016b]
- MAP2K3 (P46734), MAP2K6 (P52564); Homo sapiens [Raingeaud 1996]
- MAP2K4 (P45985); Homo sapiens [Lin 1995, Su 1998, Matsumoto 2012, Geng 2015]
- MAP2K4 (P45985), MAP2K3 (P46734); Homo sapiens [Derijard 1995]
- Map2k4 (P47809); Mus musculus [Sanchez 1994]
- Map2k4 (P47809), Map2k7 (Q8CE90); Mus musculus [Wang 2012]
- Map2k4 (P47809), Map2k7 (Q8CE90) (Map2k4 (P47809): MKK4; Map2k7 (Q8CE90): MKK7); Mus musculus [Whitmarsh 2007]
- MAP2K5 (Q13163); Homo sapiens [Zhou 1995]
- Map2k5 (Q62862); Rattus norvegicus [English 1995]
- MAP2K6 (P52564); Homo sapiens [Cuenda 1996, Han 1996, Moriguchi 1996b, Stein 1996]
- MAP2K6 (P52564), MAP2K1 (Q02750); Homo sapiens [Zheng 2012]
- Map2k6 (P70236); Mus musculus [Cuenda 1996]
- MAP2K7 (O14733); Homo sapiens [Tournier 1997, Foltz 1998, Lu 1997, Wu 1997, Michael 2006, Uchida 2012, Kinoshita 2017]
- MAP2K7 (O14733) (alternative splicing of a single exon within the N-terminal domain leads to MKK7gamma encoding a unique PxIxITmotif (PIIVIT) that is not present in MKK7alpha or beta); Homo sapiens [Gibson 2019]
- MAP2K7 (O14733), MAP2K2 (P36507), MAP2K4 (P45985), MAP2K6 (P52564), MAP2K1 (Q02750); Homo sapiens [Vitale 2000]
- MAP2K7 (O14733), MAP2K4 (P45985) (MAP2K7 (O14733): MKK7; MAP2K4 (P45985): MKK4); Homo sapiens [Whitmarsh 2007]
- Map2k7 (Q8CE90); Mus musculus [Uchida 2012]
- Map3k1 (Q62925); Rattus norvegicus [Xu 1996]
- Map3k2 (Q61083), Map3k3 (Q61084); Mus musculus [Blank 1996]
- MAP3K2 (Q9Y2U5); Homo sapiens [Cheng 2000]
- MAP3K3 (Q99759); Homo sapiens [Ellinger-Ziegelbauer 1997]
- MAP3K4 (Q9Y6R4); Homo sapiens [Nagase 1996, Takekawa 1997]
- Map3k5 (O35099); Mus musculus [Tobiume 1997]
- MAP3K5 (Q99683); Homo sapiens [Chang 1998, Ichijo 1997, Wang 1996]
- mapkk1 (Q94EV7) (cv. Zhengdan 958); Zea mays [Cai 2014]
- mek-2 (Q10664); Caenorhabditis elegans [Wu 1995]
- MKK1 (P32490); Saccharomyces cerevisiae [Boyer 1996]
- MKK1 (P32490), MKK2 (P32491); Saccharomyces cerevisiae [Irie 1993]
- MKK1 (Q94A06), MKK2 (Q9S7U9) (MKK1 (Q94A06): MKK1; gene mkk1; MKK2 (Q9S7U9): MKK2; gene mkk2); Arabidopsis thaliana [Qiu 2008]
- MKK2 (P32491); Saccharomyces cerevisiae [Bussey 1997]
- MKK3 (O80396); Arabidopsis thaliana [Lee 2015]
- MKK4 (Q9GRT1); Leishmania mexicana [Kuhn 2005]
- MKK5 (Q8RXG3); Arabidopsis thaliana [Xing 2015]

References:
[Hunter 1995] Hunter, T. Protein kinases and phosphatases: the yin and yang of protein phosphorylation and signaling (1995), Cell, 80, 225-236.
[Adams 2001] Adams, J.A. Kinetic and catalytic mechanisms of protein kinases (2001), Chem. Rev., 101, 2271-2290.
[Wood 2002] Wood, V.; Gwilliam, R.; Rajandream, M.A.; Lyne, M.; Lyne, R.; et al. The genome sequence of Schizosaccharomyces pombe (2002), Nature, 415, 871-880.
[Boyer 1996] Boyer, J.; Michaux, G.; Fairhead, C.; Gaillon, L.; Dujon, B. Sequence and analysis of a 26.9 kb fragment from chromosome XV of the yeast Saccharomyces cerevisiae (1996), Yeast, 12, 1575-1586.
[Bussey 1997] Bussey, H.; Storms, R.K.; Ahmed, A.; Albermann, K.; et al. The nucleotide sequence of Saccharomyces cerevisiae chromosome XVI (1997), Nature, 387, 103-105.
[Kawai 2001] Kawai, J.; Shinagawa, A.; Shibata, K.; Yoshino, M.; Itoh, M.; et al. Functional annotation of a full-length mouse cDNA collection (2001), Nature, 409, 685-690.
[Derijard 1995] Derijard, B.; Raingeaud, J.; Barrett, T.; Wu, I.H.; Han, J.; Ulevitch, R.J.; Davis, R.J. Independent human MAP-kinase signal transduction pathways defined by MEK and MKK isoforms (1995), Science, 267, 682-685.
[Zhou 1995] Zhou, G.; Bao, Z.Q.; Dixon, J.E. Components of a new human protein kinase signal transduction pathway (1995), J. Biol. Chem., 270, 12665-12669.
[Tournier 1997] Tournier, C.; Whitmarsh, A.J.; Cavanagh, J.; Barrett, T.; Davis, R.J. Mitogen-activated protein kinase kinase 7 is an activator of the c-Jun NH2-terminal kinase (1997), Proc. Natl. Acad. Sci. USA, 94, 7337-7342.
[Moriguchi 1996a] Moriguchi, T.; Toyoshima, F.; Gotoh, Y.; Iwamatsu, A.; et al. Purification and identification of a major activator for p38 from osmotically shocked cells. Activation of mitogen-activated protein kinase kinase 6 by osmotic shock, tumor necrosis factor-alpha, and H2O2 (1996), J. Biol. Chem., 271, 26981-26988.
[Foltz 1998] Foltz, I.N.; Gerl, R.E.; Wieler, J.S.; Luckach, M.; Salmon, R.A.; Schrader, J.W. Human mitogen-activated protein kinase kinase 7 (MKK7) is a highly conserved c-Jun N-terminal kinase/stress-activated protein kinase (JNK/SAPK) activated by environmental stresses and physiological stimuli (1998), J. Biol. Chem., 273, 9344-9351.
[Lu 1997] Lu, X.; Nemoto, S.; Lin, A. Identification of c-Jun NH2-terminal protein kinase (JNK)-activating kinase 2 as an activator of JNK but not p38 (1997), J. Biol. Chem., 272, 24751-24754.
[Vitale 2000] Vitale, G.; Bernardi, L.; Napolitani, G.; Mock, M.; Montecucco, C. Susceptibility of mitogen-activated protein kinase kinase family members to proteolysis by anthrax lethal factor (2000), Biochem. J., 352, 739-745.
[Wu 1997] Wu, Z.; Wu, J.; Jacinto, E.; Karin, M. Molecular cloning and characterization of human JNKK2, a novel Jun NH2-terminal kinase-specific kinase (1997), Mol. Cell. Biol., 17, 7407-7416.
[Tobiume 1997] Tobiume, K.; Inage, T.; Takeda, K.; Enomoto, S.; Miyazono, K.; Ichijo, H. Molecular cloning and characterization of the mouse apoptosis signal-regulating kinase 1 (1997), Biochem. Biophys. Res. Commun., 239, 905-910.
[Zheng 1994] Zheng, C.F.; Guan, K.L. Activation of MEK family kinases requires phosphorylation of two conserved Ser/Thr residues (1994), EMBO J., 13, 1123-1131.
[Nadin-Davis 1988] Nadin-Davis, S.A.; Nasim, A. A gene which encodes a predicted protein kinase can restore some functions of the ras gene in fission yeast (1988), EMBO J., 7, 985-993.
[Alessi 1994] Alessi, D.R.; Saito, Y.; Campbell, D.G.; Cohen, P.; Sithanandam, G.; Rapp, U.; Ashworth, A.; Marshall, C.J.; Cowley, S. Identification of the sites in MAP kinase kinase-1 phosphorylated by p74raf-1 (1994), EMBO J., 13, 1610-1619.
[Ashworth 1992] Ashworth, A.; Nakielny, S.; Cohen, P.; Marshall, C. The amino acid sequence of a mammalian MAP kinase kinase (1992), Oncogene, 7, 2555-2556.
[Nakielny 1992] Nakielny, S.; Campbell, D.G.; Cohen, P. MAP kinase kinase from rabbit skeletal muscle. A novel dual specificity enzyme showing homology to yeast protein kinases involved in pheromone-dependent signal transduction (1992), FEBS Lett., 308, 183-189.
[Wu 1992] Wu, J.; Michel, H.; Rossomando, A.; Haystead, T.; Shabanowitz, J.; Hunt, D.F.; Sturgill, T.W. Renaturation and partial peptide sequencing of mitogen-activated protein kinase (MAP kinase) activator from rabbit skeletal muscle (1992), Biochem. J., 285, 701-705.
[Crews 1992a] Crews, C.M.; Alessandrini, A.; Erikson, R.L. The primary structure of MEK, a protein kinase that phosphorylates the ERK gene product (1992), Science, 258, 478-480.
[Crews 1992b] Crews, C.M.; Erikson, R.L. Purification of a murine protein-tyrosine/threonine kinase that phosphorylates and activates the Erk-1 gene product: relationship to the fission yeast byr1 gene product (1992), Proc. Natl. Acad. Sci. USA, 89, 8205-8209.
[Duesbery 1998] Duesbery, N.S.; Webb, C.P.; Leppla, S.H.; Gordon, V.M.; Klimpel, K.R.; Copeland, T.D.; Ahn, N.G.; Oskarsson, M.K.; Fukasawa, K.; Paull, K.D.; Vande Woude, G.F. Proteolytic inactivation of MAP-kinase-kinase by anthrax lethal factor (1998), Science, 280, 734-737.
[Irie 1993] Irie, K.; Takase, M.; Lee, K.S.; Levin, D.E.; Araki, H.; Matsumoto, K.; Oshima, Y. MKK1 and MKK2, which encode Saccharomyces cerevisiae mitogen-activated protein kinase-kinase homologs, function in the pathway mediated by protein kinase C (1993), Mol. Cell. Biol., 13, 3076-3083.
[Otsu 1993] Otsu, M.; Terada, Y.; Okayama, H. Isolation of two members of the rat MAP kinase kinase gene family (1993), FEBS Lett., 320, 246-250.
[Wu 1993a] Wu, J.; Harrison, J.K.; Dent, P.; Lynch, K.R.; Weber, M.J.; Sturgill, T.W. Identification and characterization of a new mammalian mitogen-activated protein kinase kinase, MKK2 (1993), Mol. Cell. Biol., 13, 4539-4548.
[Zheng 1993] Zheng, C.F.; Guan, K.L. Cloning and characterization of two distinct human extracellular signal-regulated kinase activator kinases, MEK1 and MEK2 (1993), J. Biol. Chem., 268, 11435-11439.
[Fankhauser 1994] Fankhauser, C.; Simanis, V. The cdc7 protein kinase is a dosage dependent regulator of septum formation in fission yeast (1994), EMBO J., 13, 3011-3019.
[Schmidt 1997] Schmidt, S.; Sohrmann, M.; Hofmann, K.; Woollard, A.; Simanis, V. The Spg1p GTPase is an essential, dosage-dependent inducer of septum formation in Schizosaccharomyces pombe (1997), Genes Dev., 11, 1519-1534.
[Lin 1995] Lin, A.; Minden, A.; Martinetto, H.; Claret, F.X.; Lange-Carter, C.; Mercurio, F.; Johnson, G.L.; Karin, M. Identification of a dual specificity kinase that activates the Jun kinases and p38-Mpk2 (1995), Science, 268, 286-290.
[Su 1998] Su, G.H.; Hilgers, W.; Shekher, M.C.; Tang, D.J.; Yeo, C.J.; Hruban, R.H.; Kern, S.E. Alterations in pancreatic, biliary, and breast carcinomas support MKK4 as a genetically targeted tumor suppressor gene (1998), Cancer Res., 58, 2339-2342.
[Raingeaud 1996] Raingeaud, J.; Whitmarsh, A.J.; Barrett, T.; Derijard, B.; Davis, R.J. MKK3- and MKK6-regulated gene expression is mediated by the p38 mitogen-activated protein kinase signal transduction pathway (1996), Mol. Cell. Biol., 16, 1247-1255.
[Teng 2001] Teng, D.H.; Chen, Y.; Lian, L.; Ha, P.C.; Tavtigian, S.V.; Wong, A.K. Mutation analyses of 268 candidate genes in human tumor cell lines (2001), Genomics, 74, 352-364.
[Sanchez 1994] Sanchez, I.; Hughes, R.T.; Mayer, B.J.; Yee, K.; Woodgett, J.R.; Avruch, J.; Kyriakis, J.M.; Zon, L.I. Role of SAPK/ERK kinase-1 in the stress-activated pathway regulating transcription factor c-Jun (1994), Nature, 372, 794-798.
[Cuenda 1996] Cuenda, A.; Alonso, G.; Morrice, N.; Jones, M.; Meier, R.; Cohen, P.; Nebreda, A.R. Purification and cDNA cloning of SAPKK3, the major activator of RK/p38 in stress- and cytokine-stimulated monocytes and epithelial cells (1996), EMBO J., 15, 4156-4164.
[Han 1996] Han, J.; Lee, J.D.; Jiang, Y.; Li, Z.; Feng, L.; Ulevitch, R.J. Characterization of the structure and function of a novel MAP kinase kinase (MKK6) (1996), J. Biol. Chem., 271, 2886-2891.
[Moriguchi 1996b] Moriguchi, T.; Kuroyanagi, N.; Yamaguchi, K.; Gotoh, Y.; Irie, K.; Kano, T.; Shirakabe, K.; Muro, Y.; Shibuya, H.; Matsumoto, K.; Nishida, E.; Hagiwara, M. A novel kinase cascade mediated by mitogen-activated protein kinase kinase 6 and MKK3 (1996), J. Biol. Chem., 271, 13675-13679.
[Stein 1996] Stein, B.; Brady, H.; Yang, M.X.; Young, D.B.; Barbosa, M.S. Cloning and characterization of MEK6, a novel member of the mitogen-activated protein kinase kinase cascade (1996), J. Biol. Chem., 271, 11427-11433.
[Doring 1993] Doring, F.; Drewes, G.; Berling, B.; Mandelkow, E.M. Cloning and sequencing of a cDNA encoding rat brain mitogen-activated protein (MAP) kinase activator (1993), Gene, 131, 303-304.
[Wu 1993b] Wu, J.; Harrison, J.K.; Vincent, L.A.; Haystead, C.; Haystead, T.A.; Michel, H.; Hunt, D.F.; Lynch, K.R.; Sturgill, T.W. Molecular structure of a protein-tyrosine/threonine kinase activating p42 mitogen-activated protein (MAP) kinase: MAP kinase kinase (1993), Proc. Natl. Acad. Sci. USA, 90, 173-177.
[Seger 1992] Seger, R.; Seger, D.; Lozeman, F.J.; Ahn, N.G.; Graves, L.M.; Campbell, J.S.; Ericsson, L.; Harrylock, M.; Jensen, A.M.; Krebs, E.G. Human T-cell mitogen-activated protein kinase kinases are related to yeast signal transduction kinases (1992), J. Biol. Chem., 267, 25628-25631.
[Kosako 1993] Kosako, H.; Nishida, E.; Gotoh, Y. cDNA cloning of MAP kinase kinase reveals kinase cascade pathways in yeasts to vertebrates (1993), EMBO J., 12, 787-794.
[Wu 1995] Wu, Y.; Han, M.; Guan, K.L. MEK-2, a Caenorhabditis elegans MAP kinase kinase, functions in Ras-mediated vulval induction and other developmental events (1995), Genes Dev., 9, 742-755.
[Glise 1995] Glise, B.; Bourbon, H.; Noselli, S. hemipterous encodes a novel Drosophila MAP kinase kinase, required for epithelial cell sheet movement (1995), Cell, 83, 451-461.
[Tsuda 1993] Tsuda, L.; Inoue, Y.H.; Yoo, M.A.; Mizuno, M.; Hata, M.; Lim, Y.M.; Adachi-Yamada, T.; Ryo, H.; Masamune, Y.; Nishida, Y. A protein kinase similar to MAP kinase activator acts downstream of the raf kinase in Drosophila (1993), Cell, 72, 407-414.
[Blank 1996] Blank, J.L.; Gerwins, P.; Elliott, E.M.; Sather, S.; Johnson, G.L. Molecular cloning of mitogen-activated protein/ERK kinase kinases (MEKK) 2 and 3. Regulation of sequential phosphorylation pathways involving mitogen-activated protein kinase and c-Jun kinase (1996), J. Biol. Chem., 271, 5361-5368.
[English 1995] English, J.M.; Vanderbilt, C.A.; Xu, S.; Marcus, S.; Cobb, M.H. Isolation of MEK5 and differential expression of alternatively spliced forms (1995), J. Biol. Chem., 270, 28897-28902.
[Xu 1996] Xu, S.; Robbins, D.J.; Christerson, L.B.; English, J.M.; Vanderbilt, C.A.; Cobb, M.H. Cloning of rat MEK kinase 1 cDNA reveals an endogenous membrane-associated 195-kDa protein with a large regulatory domain (1996), Proc. Natl. Acad. Sci. USA, 93, 5291-5295.
[Brott 1993] Brott, B.K.; Alessandrini, A.; Largaespada, D.A.; Copeland, N.G.; Jenkins, N.A.; Crews, C.M.; Erikson, R.L. MEK2 is a kinase related to MEK1 and is differentially expressed in murine tissues (1993), Cell Growth Differ., 4, 921-929.
[Pages 1994] Pages, G.; Brunet, A.; L'Allemain, G.; Pouyssegur, J. Constitutive mutant and putative regulatory serine phosphorylation site of mammalian MAP kinase kinase (MEK1) (1994), EMBO J., 13, 3003-3010.
[Huang 1994] Huang, C.J.; Lee, M.S.; Chang, G.D.; Huang, F.L.; Lo, T.B. Molecular cloning and sequencing of a carp cDNA encoding mitogen-activated protein kinase kinase (1994), Biochim. Biophys. Acta, 1220, 223-225.
[Wang 1997] Wang, H.; Meury, L.; Morais, R. Cloning and characterization of cDNAs encoding chicken mitogen-activated protein kinase kinase type 2, MEK2: downregulation of MEK2 in response to inhibition of mitochondrial DNA expression (1997), Biochemistry, 36, 15371-15380.
[Banuett 1994] Banuett, F.; Herskowitz, I. Identification of fuz7, a Ustilago maydis MEK/MAPKK homolog required for a-locus-dependent and -independent steps in the fungal life cycle (1994), Genes Dev., 8, 1367-1378.
[Chang 1998] Chang, H.Y.; Nishitoh, H.; Yang, X.; Ichijo, H.; Baltimore, D. Activation of apoptosis signal-regulating kinase 1 (ASK1) by the adapter protein Daxx (1998), Science, 281, 1860-1863.
[Ichijo 1997] Ichijo, H.; Nishida, E.; Irie, K.; ten Dijke, P.; Saitoh, M.; Moriguchi, T.; Takagi, M.; Matsumoto, K.; Miyazono, K.; Gotoh, Y. Induction of apoptosis by ASK1, a mammalian MAPKKK that activates SAPK/JNK and p38 signaling pathways (1997), Science, 275, 90-94.
[Wang 1996] Wang, X.S.; Diener, K.; Jannuzzi, D.; Trollinger, D.; Tan, T.H.; Lichenstein, H.; Zukowski, M.; Yao, Z. Molecular cloning and characterization of a novel protein kinase with a catalytic domain homologous to mitogen-activated protein kinase kinase kinase (1996), J. Biol. Chem., 271, 31607-31611.
[Ellinger-Ziegelbauer 1997] Ellinger-Ziegelbauer, H.; Brown, K.; Kelly, K.; Siebenlist, U. Direct activation of the stress-activated protein kinase (SAPK) and extracellular signal-regulated protein kinase (ERK) pathways by an inducible mitogen-activated protein Kinase/ERK kinase kinase 3 (MEKK) derivative (1997), J. Biol. Chem., 272, 2668-2674.
[Cheng 2000] Cheng, J.; Yang, J.; Xia, Y.; Karin, M.; Su, B. Synergistic interaction of MEK kinase 2, c-Jun N-terminal kinase (JNK) kinase 2, and JNK1 results in efficient and specific JNK1 activation (2000), Mol. Cell. Biol., 20, 2334-2342.
[Nagase 1996] Nagase, T.; Seki, N.; Ishikawa, K.; Ohira, M.; Kawarabayasi, Y.; Ohara, O.; Tanaka, A.; Kotani, H.; Miyajima, N.; Nomura, N. Prediction of the coding sequences of unidentified human genes. VI. The coding sequences of 80 new genes (KIAA0201-KIAA0280) deduced by analysis of cDNA clones from cell line KG-1 and brain (1996), DNA Res., 3; 321-329, 341-354.
[Takekawa 1997] Takekawa, M.; Posas, F.; Saito, H. A human homolog of the yeast Ssk2/Ssk22 MAP kinase kinase kinases, MTK1, mediates stress-induced activation of the p38 and JNK pathways (1997), EMBO J., 16, 4973-4982.
[Zhu 2000] Zhu, H.; Klemic, J.F.; Chang, S.; Bertone, P.; Casamayor, A.; Klemic, K.G.; Smith, D.; Gerstein, M.; Reed, M.A.; Snyder, M. Analysis of yeast protein kinases using protein chips (2000), Nat. Genet., 26, 283-289.
[Jia 2005] Jia, Y.; Quinn, C.M.; Bump, N.J.; Clark, K.M.; Clabbers, A.; Hardman, J.; Gagnon, A.; Kamens, J.; Tomlinson, M.J.; Wishart, N.; Allen, H. Purification and kinetic characterization of recombinant human mitogen-activated protein kinase kinase kinase COT and the complexes with its cellular partner NF-kappa B1 p105 (2005), Arch. Biochem. Biophys., 441, 64-74.
[Gil 2003] Gil, C.; Chaib-Oukadour, I.; Aguilera, J. C-terminal fragment of tetanus toxin heavy chain activates Akt and MEK/ERK signalling pathways in a Trk receptor-dependent manner in cultured cortical neurons (2003), Biochem. J., 373, 613-620.
[Liang 2006] Liang, K.W.; Ting, C.T.; Yin, S.C.; Chen, Y.T.; Lin, S.J.; Liao, J.K.; Hsu, S.L. Berberine suppresses MEK/ERK-dependent Egr-1 signaling pathway and inhibits vascular smooth muscle cell regrowth after in vitro mechanical injury (2006), Biochem. Pharmacol., 71, 806-817.
[Calipel 2003] Calipel, A.; Lefevre, G.; Pouponnot, C.; Mouriaux, F.; Eychene, A.; Mascarelli, F. Mutation of B-Raf in human choroidal melanoma cells mediates cell proliferation and transformation through the MEK/ERK Pathway (2003), J. Biol. Chem., 278, 42409-42418.
[Wallace 2006] Wallace, E.M.; Lyssikatos, J.; Blake, J.F.; Seo, J.; Yang, H.W.; Yeh, T.C.; Perrier, M.; Jarski, H.; Marsh, V.; Poch, G.; Livingston, M.G.; Otten, J.; Hingorani, G.; Woessner, R.; Lee, P.; Winkler, J.; Koch, K. Potent and selective mitogen-activated protein kinase kinase (MEK) 1,2 inhibitors. 4-(4-Bromo-2-fluorophenylamino)-1-methylpyridin-2(1H)-ones (2006), J. Med. Chem., 49, 441-444.
[Atwal 2003] Atwal, J.K.; Singh, K.K.; Tessier-Lavigne, M.; Miller, F.D.; Kaplan, D.R. Semaphorin 3F antagonizes neurotrophin-induced phosphatidylinositol 3-kinase and mitogen-activated protein kinase kinase signaling: a mechanism for growth cone collapse (2003), J. Neurosci., 23, 7602-7609.
[Kuhn 2005] Kuhn, D.; Wiese, M. LmxPK4, a mitogen-activated protein kinase kinase homologue of Leishmania mexicana with a potential role in parasite differentiation (2005), Mol. Microbiol., 56, 1169-1182.
[Karim 2006] Karim, F.; Hu, H.J.; Adwanikar, H.; Kaplan, D.R.; Gereau, R.W.T. Impaired inflammatory pain and thermal hyperalgesia in mice expressing neuron-specific dominant negative mitogen activated protein kinase kinase (MEK) (2006), Mol. Pain, 2, 2.
[Tan 2004] Tan, X.; Tamori, Y.; Egami, H.; Ishikawa, S.; Kurizaki, T.; Takai, E.; Hirota, M.; Ogawa, M. Analysis of invasion-metastasis mechanism in pancreatic cancer: involvement of tight junction transmembrane protein occludin and MEK/ERK signal transduction pathway in cancer cell dissociation (2004), Oncol. Rep., 11, 993-998.
[Michael 2006] Michael, L.; Swantek, J.; Robinson, M.J. Cloning and expression of human mitogen-activated protein kinase kinase 7gamma1 (2006), Biochem. Biophys. Res. Commun., 341, 679-683.
[Gibbs 2007] Gibbs, G.M.; Bianco, D.M.; Jamsai, D.; Herlihy, A.; Ristevski, S.; Aitken, R.J.; Kretser, D.M.; OBryan, M.K. Cysteine-rich secretory protein 2 binds to mitogen-activated protein kinase kinase kinase 11 in mouse sperm (2007), Biol. Reprod., 77, 108-114.
[Hsu 2007] Hsu, C.L.; Kikuchi, K.; Kondo, M. Activation of mitogen-activated protein kinase kinase (MEK)/extracellular signal regulated kinase (ERK) signaling pathway is involved in myeloid lineage commitment (2007), Blood, 110, 1420-1428.
[Cunningham 2006] Cunningham, S.C.; Kamangar, F.; Kim, M.P.; Hammoud, S.; Haque, R.; Iacobuzio-Donahue, C.A.; Maitra, A.; Ashfaq, R.; Hustinx, S.; Heitmiller, R.E.; Choti, M.A.; Lillemoe, K.D.; Cameron, J.L.; Yeo, C.J.; Schulick, R.D.; Montgomery, E. Claudin-4, mitogen-activated protein kinase kinase 4, and stratifin are markers of gastric adenocarcinoma precursor lesions (2006), Cancer Epidemiol. Biomarkers Prev., 15, 281-287.
[Kojima 2007] Kojima, K.; Konopleva, M.; Samudio, I.J.; Ruvolo, V.; Andreeff, M. Mitogen-activated protein kinase kinase inhibition enhances nuclear proapoptotic function of p53 in acute myelogenous leukemia cells (2007), Cancer Res., 67, 3210-3219.
[Ross 2007] Ross, K.R.; Corey, D.A.; Dunn, J.M.; Kelley, T.J. SMAD3 expression is regulated by mitogen-activated protein kinase kinase-1 in epithelial and smooth muscle cells (2007), Cell. Signal., 19, 923-931.
[Lee 2006] Lee, S.D.; Chang, S.H.; Kuo, W.H.; Ying, T.H.; Kuo, W.W.; Li, P.C.; Hsu, H.H.; Lu, M.C.; Ting, H.; Huang, C.Y. Role of mitogen-activated protein kinase kinase in Porphyromonas gingivalis-induced myocardial cell hypertrophy and apoptosis (2006), Eur. J. Oral Sci., 114, 154-159.
[Xia 2007] Xia, D.; Srinivas, H.; Ahn, Y.H.; Sethi, G.; Sheng, X.; Yung, W.K.; Xia, Q.; Chiao, P.J.; Kim, H.; Brown, P.H.; Wistuba, I.I.; Aggarwal, B.B.; Kurie, J.M. Mitogen-activated protein kinase kinase-4 promotes cell survival by decreasing PTEN expression through an NF kappa B-dependent pathway (2007), J. Biol. Chem., 282, 3507-3519.
[Spicer 2007] Spicer, J.A.; Rewcastle, G.W.; Kaufman, M.D.; Black, S.L.; Plummer, M.S.; Denny, W.A.; Quin, J.; Shahripour, A.B.; Barrett, S.D.; Whitehead, C.E.; Milbank, J.B.; Ohren, J.F.; Gowan, R.C.; Omer, C.; Camp, H.S.; Esmaeil, N.; Moore, K.; Sebolt-Leopold, J.S.; Pryzbranowski, S.; Merriman, R.L.; Ortwine, D.F.; Warmus, 4-anilino-5-carboxamido-2-pyridone derivatives as noncompetitive inhibitors of mitogen-activated protein kinase kinase (2007), J. Med. Chem., 50, 5090-5102.
[Feinstein 2007] Feinstein, T.N.; Linstedt, A.D. Mitogen-activated protein kinase kinase 1-dependent Golgi unlinking occurs in G2 phase and promotes the G2/M cell cycle transition (2007), Mol. Biol. Cell, 18, 594-604.
[Demuth 2007] Demuth, T.; Reavie, L.B.; Rennert, J.L.; Nakada, M.; Nakada, S.; Hoelzinger, D.B.; Beaudry, C.E.; Henrichs, A.N.; Anderson, E.M.; Berens, M.E. MAP-ing glioma invasion: mitogen-activated protein kinase kinase 3 and p38 drive glioma invasion and progression and predict patient survival (2007), Mol. Cancer Ther., 6, 1212-1222.
[Whitmarsh 2007] Whitmarsh, A.J.; Davis, R.J. Role of mitogen-activated protein kinase kinase 4 in cancer (2007), Oncogene, 26, 3172-3184.
[Doczi 2007] Doczi, R.; Brader, G.; Pettko-Szandtner, A.; Rajh, I.; Djamei, A.; Pitzschke, A.; Teige, M.; Hirt, H. The Arabidopsis mitogen-activated protein kinase kinase MKK3 is upstream of group C mitogen-activated protein kinases and participates in pathogen signaling (2007), Plant Cell, 19, 3266-3279.
[Chen 2007] Chen, Y.C.; Lin, H.H.; Jeng, S.T. Calcium influxes and mitogen-activated protein kinase kinase activation mediate ethylene inducing ipomoelin gene expression in sweet potato (2007), Plant Cell Environ., 31, 62-72.
[Mokhtari 2008] Mokhtari, D.; Myers, J.W.; Welsh, N. The MAPK kinase kinase-1 is essential for stress-induced pancreatic islet cell death (2008), Endocrinology, 149, 3046-3053.
[Chen 2008] Chen, Y.C.; Huang, S.H.; Wang, S.M. Adenosine-stimulated adrenal steroidogenesis involves the adenosine A2A and A2B receptors and the Janus kinase 2-mitogen-activated protein kinase kinase-extracellular signal-regulated kinase signaling pathway (2008), Int. J. Biochem. Cell Biol., 40, 2815-2825.
[Kang 2008] Kang, N.J.; Lee, K.W.; Lee, D.E.; Rogozin, E.A.; Bode, A.M.; Lee, H.J.; Dong, Z. Cocoa procyanidins suppress transformation by inhibiting mitogen-activated protein kinase kinase (2008), J. Biol. Chem., 283, 20664-20673.
[Xia 2008] Xia, Y.; Wang, C.Z.; Liu, J.; Anastasio, N.C.; Johnson, K.M. Lithium protection of phencyclidine-induced neurotoxicity in developing brain: the role of phosphatidylinositol-3 kinase/Akt and mitogen-activated protein kinase kinase/extracellular signal-regulated kinase signaling pathways (2008), J. Pharmacol. Exp. Ther., 326, 838-848.
[Ding 2008] Ding, Y.; Boguslawski, E.A.; Berghuis, B.D.; Young, J.J.; Zhang, Z.; Hardy, K.; Furge, K.; Kort, E.; Frankel, A.E.; Hay, R.V.; Resau, J.H.; Duesbery, N.S. Mitogen-activated protein kinase kinase signaling promotes growth and vascularization of fibrosarcoma (2008), Mol. Cancer Ther., 7, 648-658.
[Grund 2008] Grund, E.M.; Kagan, D.; Tran, C.A.; Zeitvogel, A.; Starzinski-Powitz, A.; Nataraja, S.; Palmer, S.S. Tumor necrosis factor-alpha regulates inflammatory and mesenchymal responses via mitogen-activated protein kinase kinase, p38, and nuclear factor kappaB in human endometriotic epithelial cells (2008), Mol. Pharmacol., 73, 1394-1404.
[Qiu 2008] Qiu, J.L.; Zhou, L.; Yun, B.W.; Nielsen, H.B.; Fiil, B.K.; Petersen, K.; Mackinlay, J.; Loake, G.J.; Mundy, J.; Morris, P.C. Arabidopsis mitogen-activated protein kinase kinases MKK1 and MKK2 have overlapping functions in defense signaling mediated by MEKK1, MPK4, and MKS1 (2008), Plant Physiol., 148, 212-222.
[Wang 2010] Wang, X.; Ye, X.L.; Liu, R.; Chen, H.L.; Bai, H.; Liang, X.; Zhang, X.D.; Wang, Z.; Li, W.L.; Hai, C.X. Antioxidant activities of oleanolic acid in vitro: possible role of Nrf2 and MAP kinases (2010), Chem. Biol. Interact., 184, 328-337.
[Maharjan 2010] Maharjan, S.; Serova, L.I.; Sabban, E.L. Membrane-initiated estradiol signaling increases tyrosine hydroxylase promoter activity with ERalpha in PC12 cells (2010), J. Neurochem., 112, 42-55.
[Cully 2010] Cully, M.; Genevet, A.; Warne, P.; Treins, C.; Liu, T.; Bastien, J.; Baum, B.; Tapon, N.; Leevers, S.J.; Downward, J. A role for p38 stress-activated protein kinase in regulation of cell growth via TORC1 (2010), Mol. Cell. Biol., 30, 481-495.
[Zheng 2012] Zheng, L.S.; Zhang, Y.Y.; Wu, J.W.; Wu, Z.; Zhang, Z.Y.; Wang, Z.X. A continuous spectrophotometric assay for mitogen-activated protein kinase kinases (2012), Anal. Biochem., 421, 191-197.
[Matsumoto 2012] Matsumoto, T.; Kinoshita, T.; Kirii, Y.; Tada, T.; Yamano, A. Crystal and solution structures disclose a putative transient state of mitogen-activated protein kinase kinase 4 (2012), Biochem. Biophys. Res. Commun., 425, 195-200.
[Borthakur 2016] Borthakur, G.; Popplewell, L.; Boyiadzis, M.; Foran, J.; Platzbecker, U.; Vey, N.; Walter, R.B.; Olin, R.; Raza, A.; Giagounidis, A.; Al-Kali, A.; Jabbour, E.; Kadia, T.; Garcia-Manero, G.; Bauman, J.W.; Wu, Y.; Liu, Y.; Schramek, D.; Cox, D.S.; Wissel, P.; Kantarjian, H. Activity of the oral mitogen-activated protein kinase kinase inhibitor trametinib in RAS-mutant relapsed or refractory myeloid malignancies (2016), Cancer, 122, 1871-1879.
[Low 2012] Low, H.; Chua, C.S.; Sim, T.-S. Plasmodium falciparum possesses a unique dual-specificity serine/threonine and tyrosine kinase, Pfnek3 (2012), Cell. Mol. Life Sci., 69, 1523-1535.
[Yari 2015] Yari, H.; Ganjalikhany, M.R.; Sadegh, H. In silico investigation of new binding pocket for mitogen activated kinase kinase (MEK): development of new promising inhibitors (2015), Comput. Biol. Chem., 59 Pt A, 185-198.
[Chapman 2011] Chapman, M.S.; Miner, J.N. Novel mitogen-activated protein kinase kinase inhibitors (2011), Expert Opin. Investig. Drugs, 20, 209-220.
[Tian 2016] Tian, L.; Wang, Y.; Yu, J.; Xiong, D.; Zhao, H.; Tian, C. The mitogen-activated protein kinase kinase VdPbs2 of Verticillium dahliae regulates microsclerotia formation, stress response, and plant infection (2016), Front. Microbiol., 7, 1532.
[Yan 2010] Yan, L.; Yang, Q.; Sundin, G.W.; Li, H.; Ma, Z. The mitogen-activated protein kinase kinase BOS5 is involved in regulating vegetative differentiation and virulence in Botrytis cinerea (2010), Fungal Genet. Biol., 47, 753-760.
[Jo 2011] Jo, C.; Cho, S.J.; Jo, S.A. Mitogen-activated protein kinase kinase 1 (MEK1) stabilizes MyoD through direct phosphorylation at tyrosine 156 during myogenic differentiation (2011), J. Biol. Chem., 286, 18903-18913.
[Wang 2012] Wang, J.; Chen, L.; Ko, C.I.; Zhang, L.; Puga, A.; Xia, Y. Distinct signaling properties of mitogen-activated protein kinase kinases 4 (MKK4) and 7 (MKK7) in embryonic stem cell (ESC) differentiation (2012), J. Biol. Chem., 287, 2787-2797.
[Uchida 2012] Uchida, Y.; Osaki, T.; Yamasaki, T.; Shimomura, T.; Hata, S.; Horikawa, K.; Shibata, S.; Todo, T.; Hirayama, J.; Nishina, H. Involvement of stress kinase mitogen-activated protein kinase kinase 7 in regulation of mammalian circadian clock (2012), J. Biol. Chem., 287, 8318-8326.
[Ripple 2013] Ripple, M.; Kim, N.; Springett, R. Acute mitochondrial inhibition by mitogen-activated protein kinase/extracellular signal-regulated kinase kinase (MEK) 1/2 inhibitors regulates proliferation (2013), J. Biol. Chem., 288, 2933-2940.
[Xing 2015] Xing, Y.; Chen, W.H.; Jia, W.; Zhang, J. Mitogen-activated protein kinase kinase 5 (MKK5)-mediated signalling cascade regulates expression of iron superoxide dismutase gene in Arabidopsis under salinity stress (2015), J. Exp. Bot., 66, 5971-5981.
[Cai 2014] Cai, G.; Wang, G.; Wang, L.; Liu, Y.; Pan, J.; Li, D. A maize mitogen-activated protein kinase kinase, ZmMKK1, positively regulated the salt and drought tolerance in transgenic Arabidopsis (2014), J. Plant Physiol., 171, 1003-1016.
[Wang 2016a] Wang, J.; Chen, S.; Liao, Y.; Zhang, E.; Feng, S.; Yu, S.; Li, L.F.; He, W.R.; Li, Y.; Luo, Y.; Sun, Y.; Zhou, M.; Wang, X.; Munir, M.; Li, S.; Qiu, H.J. Mitogen-activated protein kinase kinase 2 (MEK2), a novel E2-interacting protein, promotes the growth of classical swine fever virus via attenuation of the JAK-STAT signaling pathway (2016), J. Virol., 90, 10271-10283.
[Geng 2015] Geng, P.; Ou, J.; Xie, G.; Li, J.; Zhao, X.; Xiang, L.; Liao, Y.; Wang, N.; Liang, H. Mitogen-activated protein kinase kinase 4 gene polymorphism and cancer risk (2015), Medicine (Baltimore), 94, e0938.
[Lee 2015] Lee, H. Mitogen-activated protein kinase kinase 3 is required for regulation during dark-light transition (2015), Mol. Cells, 38, 651-656.
[Wang 2016b] Wang, L.; Chen, C.; Feng, S.; Lei, P.; Tian, J. Mitogen-activated protein kinase kinase 3 induces cell cycle arrest via p38 activation mediated Bmi-1 downregulation in hepatocellular carcinoma (2016), Mol. Med. Rep., 13, 243-248.
[Moretti 2014] Moretti, M.; Rossi, M.; Ciuffo, M.; Turina, M. Functional characterization of the three mitogen-activated protein kinase kinases (MAP2Ks) present in the Cryphonectria parasitica genome reveals the necessity of Cpkk1 and Cpkk2, but not Cpkk3, for pathogenesis on chestnut (Castanea spp.) (2014), Mol. Plant Pathol., 15, 500-512.
[Lampard 2014] Lampard, G.R.; Wengier, D.L.; Bergmann, D.C. Manipulation of mitogen-activated protein kinase kinase signaling in the Arabidopsis stomatal lineage reveals motifs that contribute to protein localization and signaling specificity (2014), Plant Cell, 26, 3358-3371.
[Kinoshita 2017] Kinoshita, T.; Hashimoto, T.; Sogabe, Y.; Fukada, H.; Matsumoto, T.; Sawa, M. High-resolution structure discloses the potential for allosteric regulation of mitogen-activated protein kinase kinase 7 (2017), Biochem. Biophys. Res. Commun., 493, 313-317 .
[Tang 2020] Tang, Z.; Cao, X.; Zhang, Y.; Jiang, J.; Qiao, D.; Xu, H.; Cao, Y. Two splice variants of the DsMEK1 mitogen-activated protein kinase kinase (MAPKK) are involved in salt stress regulation in Dunaliella salina in different ways (2020), Biotechnol. Biofuels, 13, 147 .
[Nakamura 2016] Nakamura, S.; Pourkheirandish, M.; Morishige, H.; Kubo, Y.; Nakamura, M.; Ichimura, K.; Seo, S.; Kanamori, H.; Wu, J.; Ando, T.; Hensel, G.; Sameri, M.; Stein, N.; Sato, K.; Matsumoto, T.; Yano, M.; Komatsuda, T. Mitogen-activated protein kinase kinase 3 regulates seed dormancy in barley (2016), Curr. Biol., 26, 775-781 .
[Lin 2018] Lin, C.; Huang, G.; Zheng, F.; Miao, W. Functional characterization of CgPBS2, a MAP kinase kinase in Colletotrichum gloeosporioides, using osmotic stress sensitivity as a selection marker (2018), Eur. J. Plant Pathol., 152, 801-813 .
[Liang 2019] Liang, Q.; Li, B.; Wang, J.; Ren, P.; Yao, L.; Meng, Y.; Si, E.; Shang, X.; Wang, H. PGPBS, a mitogen-activated protein kinase kinase, is required for vegetative differentiation, cell wall integrity, and pathogenicity of the barley leaf stripe fungus Pyrenophora graminea (2019), Gene, 696, 95-104 .
[Yang 2017] Yang, C.; Wang, R.; Gou, L.; Si, Y.; Guan, Q. Overexpression of Populus trichocarpa mitogen-activated protein kinase kinase4 enhances salt tolerance in tobacco (2017), Int. J. Mol. Sci., 18, 2090 .
[BRENDA reference 761466] BRENDA reference 761466 
[Gibson 2019] Gibson, E.S.; Woolfrey, K.M.; Li, H.; Hogan, P.G.; Nemenoff, R.A.; Heasley, L.E.; DellAcqua, M.L. Subcellular localization and activity of the mitogen-activated protein kinase kinase 7 (MKK7) gamma isoform are regulated through binding to the phosphatase calcineurin (2019), Mol. Pharmacol., 95, 20-32 .
[Chang 2017] Chang, Y.; Yang, H.; Ren, D.; Li, Y. Activation of ZmMKK10, a maize mitogen-activated protein kinase kinase, induces ethylene-dependent cell death (2017), Plant Sci., 264, 129-137 .